EC 1.14.13.8: flavin-containing monooxygenase (BRENDA) (part 2 of 14)

Protein (continued):
- FMO3 (P31513), FMO1 (Q01740), FMO2 (Q99518) (FMO3 (P31513): FMO3; FMO1 (Q01740): FMO1; FMO2 (Q99518): FMO2); Homo sapiens [Phillips 2008]
- Fmo3 (P97501) (gene Fmo3; gene FMO3); Mus musculus [Celius 2010]
- Fmo3 (Q9EQ76) (male sprague-dawley rats); Rattus norvegicus [Novick 2008]
- FMO4 (P31512); Homo sapiens [Novick 2009]
- FMO4 (P31512), FMO3 (P31513), FMO5 (P49326), FMO1 (Q01740), FMO2 (Q99518) (FMO4 (P31512): FMO4; FMO3 (P31513): FMO3; FMO5 (P49326): FMO5; FMO1 (Q01740): FMO1; FMO2 (Q99518): FMO2); Homo sapiens [Phillips 2007a]
- FMO5 (P49326); Homo sapiens [Motika 2012, Matsumoto 2021]
- Fmo5 (P97872); Mus musculus, Mus musculus C57BL/6 [Chen 2019]
- Fmo5 (P97872) (isoform FMO5); Mus musculus [Motika 2012]
- Q83XK4; Methylophaga aminisulfidivorans, Methylophaga aminisulfidivorans SK1 [Cho 2011]

Reaction and mechanism:
- N,N-dimethylaniline + NADPH + H+ + O2 = N,N-dimethylaniline N-oxide + NADP+ + H2O (catalytic cycle and catalytic reaction mechanism, structure-function relationship, FMO oxygenates drugs and xenobiotics containing a soft nucleophile, usually nitrogen or sulfur, utilizing the reducing equivalents of NADPH to reduce 1 atom of molecular oxygen to water, while the other atom is used to oxidize the substrate, FMO does not require a reductase to transfer electrons from NADPH, substrate binding has no effect on velocity, formation of a peroxyflavin intermediate); Mus musculus, Homo sapiens, Sus scrofa, Oryctolagus cuniculus [Krueger 2005]
- N,N-dimethylaniline + NADPH + H+ + O2 = N,N-dimethylaniline N-oxide + NADP+ + H2O (catalytic cycle, reaction mechanism and structure-function relationship, overview); Homo sapiens [Phillips 2008]
- N,N-dimethylaniline + NADPH + H+ + O2 = N,N-dimethylaniline N-oxide + NADP+ + H2O (catalytic cycle, reaction mechanism via C4a-hydroperoxyflavin intermediate and structure-function relationship, overview); Methylophaga aminisulfidivorans [Alfieri 2008]
- N,N-dimethylaniline + NADPH + H+ + O2 = N,N-dimethylaniline N-oxide + NADP+ + H2O (catalytic reaction mechanism via 4alpha-hydroperoxyflavin transient intermediate); Schizosaccharomyces pombe [Eswaramoorthy 2006]
- N,N-dimethylaniline + NADPH + H+ + O2 = N,N-dimethylaniline N-oxide + NADP+ + H2O (catalytic reaction mechanism, structure-function relationship, FMO oxygenates soft nucleophiles, and converts lipophilic compounds into more hydrophilic metabolites, the first step for FMO is reduction of the FAD by NADPH, the next step is formation of a C4a-hydroperoxy flavin by addition of molecular oxygen to the reduced FAD, when the substrate is accepted by FMO the enzyme is already in an active form, the protein environment of FMO apparently protects the hydroperoxy flavin from decomposing, conserving NADPH, and affording an effcient two-electron oxygenating agent for nucleophiles with the appropriate size and shape); Homo sapiens [Cashman 2005]
- N,N-dimethylaniline + NADPH + H+ + O2 = N,N-dimethylaniline N-oxide + NADP+ + H2O (formation of a highly stable C4a-hydroperoxyflavin intermediate of hFMO1 upon reduction by NADPH in presence of O2); Homo sapiens [Cheropkina 2021]
- N,N-dimethylaniline + NADPH + H+ + O2 = N,N-dimethylaniline N-oxide + NADP+ + H2O (ordered ter-bi mechanism with an irreversible step between the second and third substrate, NADPH is added first, followed by O2 and the oxidizable organic substrate last); Sus scrofa [Poulsen 1979a]
- N,N-dimethylaniline + NADPH + H+ + O2 = N,N-dimethylaniline N-oxide + NADP+ + H2O (reaction mechanism of S-oxygenation of N-substituted thioureas); Sus scrofa, Mesocricetus auratus [Poulsen 1979b]

Natural substrates and products:
- FMO oxygenates a number of drugs and xenobiotics containing a soft-nucleophile heteroatom, mostly sulfur- and nitrogen-containing xenobiotics, and is involved in detoxication; Mus musculus, Rattus norvegicus, Sus scrofa [Krueger 2006b]
- FMO oxygenates a number of drugs and xenobiotics containing a soft-nucleophile heteroatom, mostly sulfur- and nitrogen-containing xenobiotics, isozymes FMO1-FMO3 are involved in detoxication and drug metabolism, FMO3 deficiency causes the disease trimethylaminuria; Homo sapiens [Krueger 2006b]
- FMO2 catalyzes the S-oxygenation of organophosphates representing a detoxification pathway; Homo sapiens [Phillips 2007a]
- FMOs are, together with cytochrome P450 monooxygenases, the major oxidative enzymes in phase I metabolism, extrahepatic metabolism of carbamate and organophosphate thioether compounds, isozyme FMO1 shows higher turnover numbers than isozyme FMO3 for all pesticides studies, overview; Homo sapiens [Furnes 2005]
- FMOs catalyze NADPH-dependent monooxygenation of soft-nucleophilic nitrogen, sulfur, and phosphorous atoms contained within various drugs, pesticides, and xenobiotics, isozyme FMO3 is responsible for the majority of FMO-mediated xenobiotic metabolism in the adult human liver, FMO3 mutations causing defects in trimethylamine N-oxygenation, result in the disorder known as trimethylaminuria, TMAU, or fish-odour syndrome, overview, interindividual variability in the expression of FMO3 affect drug and exogenous chemical metabolism in the liver and other tissues; Homo sapiens [Zhou 2006]
- arylamine compounds, such as sulfamethoxazole and dapsone, are metabolized in epidermal keratinocytes to arylhydroxylamine metabolites that autooxidize to arylnitroso derivatives, which in turn bind to cellular proteins and can act as antigens/immunogens, methimazole and 4-aminobenzoic acid hydrazide attenuate the protein haptenation, overview; Homo sapiens [Vyas 2006]
- benzydamine is a weak base and an indazole derivative with analgesic and antipyretic properties used in human and veterinary medicine, it is metabolized to a wide range of metabolites. One of the main metabolites, benzydamine N-oxide is produced in the liver and brain by flavin-containing monooxygenases; Sus scrofa, Bos taurus, Oryctolagus cuniculus [Capolongo 2010]
- comparison of in vivo activity of FMO enzyme with P450 enzme in N-oxygenation of drugs at different pH values, overview; Homo sapiens [Taniguchi-Takizawa 2021]
- drug metabolism, overview, enzyme mutations are involved in development of trimethylaminuria or fish-odor-syndrome, overview; Homo sapiens [Phillips 2008]
- drug metabolism, overview, most humans are homozygous for a nonsense mutation that inactivates FMO2. But a substantial proportion of sub-Saharan Africans express functional FMO2 and, thus, are predicted to respond differently to drugs and other foreign chemicals; Homo sapiens [Phillips 2008]
- drug metabolism, overview, the FMO1 gene is downregulated in the spinal cord of patients with the neurodegenerative disease amyotrophic lateral sclerosis, but is upregulated in the myocardial tissue of patients with atrial fibrillation; Homo sapiens [Phillips 2008]
- effects of genetic variants of isozyme FMO3 on N- and S-oxygenation activities, FMO3 polymorphisms are responsible for the genetic disorder trimethylaminuria, or fish-like odor syndrome, overview; Homo sapiens [Shimizu 2007a]
- enhanced disease susceptibility1, EDS1, controls defense activation and programmed cell death conditioned by intracellular Toll-related immune receptors that recognize specific pathogen effectors in Arabidopsis thaliana, EDS1 is also needed for basal resistance to invasive pathogens by restricting the progression of disease, EDS1 with phytoalexin-deficient 4, PAD4, regulates accumulation of the phenolic defense molecule salicylic acid, EDS1 is regulated by FMO and the Nudix hydrolase NUDT7; Arabidopsis thaliana [Bartsch 2006]
- enzyme regulation, overview; Homo sapiens [Cashman 2005]
- flavin-containing monooxygenases catalyze the addition of oxygen to many sulfur-, nitrogen-, phosphorus-, and selenium-containing compounds including pesticides, therapeutics, and dietary substances; Mus musculus, Mus musculus C57/BL6J [Novick 2010]
- human FMO3 regulatory elements, overview; Homo sapiens [Klick 2008]
- isozyme FMO1 is an essential component of biologically induced systemic acquired resistance, e.g. versus the bacterial pathogen Pseudomonas syringae pv maculicola, resistance is accompanied by accumulation of salicylic acid, overview; Arabidopsis thaliana [Mishina 2006]
- nitrogen- and sulfur-containing endogenous substrates and physiologic functions, FMO is not induced by xenobiotics, isozyme FMO3 mutant alleles contribute to the disease known as trimethylaminuria, the enzyme is involved in detoxification and drug metabolism, overview, expression of FMO5 is markedly down-regulated in the liver of humans with type II diabetes, patients diagnosed with atrial fibrillation document a significant increase in the expression of FMO1, FMO may be associated with sideroblastic anemia, FMO3 mutations lead to trimethylaminuria, detailed overview; Homo sapiens [Krueger 2005]
- nitrogen- and sulfur-containing endogenous substrates and physiologic functions, the enzyme is involved in detoxification and drug metabolism, overview; Sus scrofa, Oryctolagus cuniculus [Krueger 2005]
- nitrogen- and sulfur-containing endogenous substrates and physiologic functions, the enzyme is involved in detoxification and drug metabolism, overview, hepatic total FMO activity is enhanced in mouse models of type I and type II diabetes; Mus musculus [Krueger 2005]
- regulation of hepatic Fmo isozymes, overview; Mus musculus [Zhang 2009]
- regulation of the enzyme expression by hypersaline conditions and the osmoregulatory hormonecortisol, overview; Oncorhynchus mykiss [Rodriguez-Fuentes 2008]
- the enzyme catalyzes the NADPH-dependent N-and S-oxidation of a variety of therapeutics, environmental toxicants, carcinogens, and nutrients; Homo sapiens [Koukouritaki 2007]
- the enzyme is important for pathogen defense and resistance participating in the detoxification of virulence factors produced by pathogens, overview; Arabidopsis thaliana [Koch 2006]
- the enzyme is involved in detoxification, generally, metabolites produced by FMO-catalysed reactions are more hydrophilic and less toxic, and are easily excreted from the body; Ovis aries [Demirdoegen 2005]
- the enzyme is involved in fatty acid oxidation in the liver, as well as in drug detoxification; Mus musculus [Rasooly 2007]
- the enzyme is involved in oxidative metabolism of drugs and other chemicals; Oryctolagus cuniculus [Krueger 2006a]
- the enzyme is regulated by hormones, e.g. testosterone; Homo sapiens [Mitchell 2008]
- the enzyme plays an important role in drug metabolism, insulin itself has no effect on FMO1 activity in non-diabetic animals, but hepatic isozyme FMO1 and intestinal CYP3A activity are correlated with average blood glucose concentration in untreated diabetic rats, and insulin reduces CYP3A activity, thus also regulates FMO1 indirectly; Rattus norvegicus [Borbas 2006b]
- the substrate specificity of Saccharomyces cerevisiae FMO is more restricted than that of mammalian FMOs, reflecting its role in maintaining redox balance in the cell; Saccharomyces cerevisiae [Phillips 2008]
- tigecycline displays a broad spectrum of antibacterial activity and circumvents the efflux and ribosomal protection resistance mechanisms, Mg2+-complexing is required for ribosome binding, 11a-hydroxytigecycline forms a weaker complex with magnesium than tigecycline, structure, overview; Bacteroides fragilis [Moore 2005]
- (S)-nicotine + NADPH + O2 -> (S)-nicotine N1-oxide + NADP+ + H2O ((S)-nicotine N-1'-oxygenation); Homo sapiens [Cashman 2005]
- 1,1-dimethylhydrazine + NADPH + O2 -> formaldehyde + CH3N2H3 + NADP+ (possibly, and other 1,1-disubstituted hydrazines); Rattus norvegicus, Sus scrofa, Mesocricetus auratus [Prough 1981]
- 1-methyl-4-phenyl-1,2,3,6-tetrahydropyridine + NADPH + H+ + O2 -> 1-methyl-4-phenyl-1,2,3,6-tetrahydropyridine N-oxide + NADP+ + H2O (one of the predominant enzmyes responsible for the oxygenation of 1-methyl-4-phenyl-1,2,3,6-tetrahydropyridine); Rattus norvegicus [Chiba 1995]
- 1-methyl-4-phenyl-1,2,3,6-tetrahydropyridine + NADPH + H+ + O2 -> 1-methyl-4-phenyl-1,2,3,6-tetrahydropyridine N-oxide + NADP+ + H2O (reaction in microsomal detoxification pathway of 1-methyl-4-phenyl-1,2,3,6-tetrahydropyridine, a neurotoxin to nigrostriatal dopaminergic neurons); Mus musculus, Mus musculus C-57 BL [Chiba 1988]
- 10-(N,N-dimethylaminopentyl)-2-(trifluoromethyl)phenothiazine + NADPH + O2 -> ?; Homo sapiens [Zhou 2006]
- 10-N-(n-octylamino)-2-(trifluoromethyl) phenothiazine + NADPH + O2 -> 10-N-(n-octylamino)-2-(trifluoromethyl) phenothiazine N-oxide + NADP+ + H2O; Homo sapiens [Krueger 2005]
- 3-hydroxy-nabumetone + NADPH + H+ + O2; comment, then products: activation reaction ? + NADP+ + H2O; Homo sapiens [Matsumoto 2021]
- 4-aminobenzoic acid hydrazide + NADPH + O2 -> ?; Homo sapiens [Vyas 2006]
- [7-(2,6-dichloro-phenyl)-5-methyl-benzo[1,2,4]triazin-3-yl]-[4-(2-pyrrolidin-1-yl-ethoxy)-phenyl]-amine + NADPH + H+ + O2 -> [7-(2,6-dichlorophenyl)-5-methyl-benzo[1,2,4]triazin-3-yl]-(4-[2-(1-oxy-pyrrolidin-1-yl)-ethoxy]-phenyl)-amine + NADP+ + H2O (i.e. TG100435, a multitargeted Src family kinase inhibitor with anticancer activity, FMO3 is the primary enzyme responsible for TG100855 formation, enzyme-mediated retroreduction of TG100855 back to TG100435 is observed catalyzed by a cytochrome P450 reductase, overview; product: i.e. TG100855, the N-oxide product is also a multitargeted Src family kinase inhibitor with anticancer activity); Homo sapiens [Kousba 2007]
- amphetamine + NADPH + O2 -> amphetamine N-oxide + NADP+ + H2O; Homo sapiens [Krueger 2005]
- benzydamine + NADPH + H+ + O2 -> benzydamine N-oxide + NADP+ + H2O; Sus scrofa, Bos taurus, Oryctolagus cuniculus, Homo sapiens [Capolongo 2010, Hu 2018, Taniguchi-Takizawa 2021, Catucci 2019]
- benzylamine + [reduced NADPH-hemoprotein reductase] + O2 -> benzylamine N-oxide + [oxidized NADPH-hemoprotein reductase] + H2O; Homo sapiens [Cashman 2005]
- chlorpromazine + NADPH + H+ + O2 -> chlorpromazine N-oxide + NADP+ + H2O; Homo sapiens [Taniguchi-Takizawa 2021]
- cimetidine + NADPH + O2 -> cimetidine S-oxide + NADP+ + H2O; Homo sapiens [Cashman 2005]
- clomiphene + NADPH + H+ + O2 -> clomiphene N-oxide + NADP+ + H2O (clomiphene is used in infertility medication); Homo sapiens [Catucci 2018]
- clomipramine + NADPH + H+ + O2 -> clomipramine N-oxide + NADP+ + H2O; Homo sapiens [Taniguchi-Takizawa 2021]
- clozapine + NADPH + H+ + O2 -> clozapine N-oxide + NADP+ + H2O; Homo sapiens [Taniguchi-Takizawa 2021]
- clozapine + NADPH + O2 -> ?; Homo sapiens [Cashman 2005]
- cysteamine + NADPH + O2 -> cysteamine N-oxide + NADP+ + H2O; Mus musculus, Homo sapiens, Sus scrofa, Oryctolagus cuniculus [Krueger 2005]
- dapsone + NADPH + O2 -> ? (bioactivation by isozyme FMO3, not FMO1, results in covalent adduct formation); Homo sapiens [Vyas 2006]
- dasatinib + NADPH + H+ + O2 -> dasatinib N-oxide + NADP+ + H2O; Homo sapiens [Taniguchi-Takizawa 2021]
- demeton-O + NADPH + O2 -> demeton-O sulfoxide + NADP+ + H2O; Homo sapiens [Furnes 2005]
- dihydrolipoic acid + NADPH + O2 -> ?; Sus scrofa [Krueger 2005]
- ethiofencarb + NADPH + O2 -> ethiofencarb sulfoxide + NADP+ + H2O; Homo sapiens [Furnes 2005]
- ethionamide + NADPH + H+ + O2 -> ethionamide S-oxide + NADP+ + H2O (ethionamide is a pro-drug requiring bioactivation to exert toxicity); Mus musculus, Homo sapiens [Henderson 2008]
- ethionamide + NADPH + O2 + H+ -> 2-ethyl-N-hydroxypyridine-4-carbothioamide + NADP+ + H2O (bioactivation by EtaA); Mycobacterium tuberculosis [Qian 2006]
- ethionamide + NADPH + O2 + H+ -> 2-ethyl-N-hydroxypyridine-4-carbothioamide + NADP+ + H2O (bioactivation by isozymes FMO1 and FMO3); Homo sapiens [Qian 2006]
- fenthion + NADPH + O2 -> fenthion sulfoxide + NADP+ + H2O; Homo sapiens [Furnes 2005, Krueger 2005]
- GSK5182 + NADPH + H+ + O2 -> GSK5182 N-oxide + NADP+ + H2O (an antidiabetic lead molecule); Homo sapiens [Catucci 2018]
- hypotaurine + H2O + NAD+ -> taurine + NADH (metabolism of cysteine); Rattus norvegicus [Sumizu 1962]
- hypotaurine + NADH + H+ + O2 -> taurine + NAD+ + H2O (S-oxygenation); Homo sapiens, Mus musculus [Veeravalli 2020]
- hypotaurine + NADPH + H+ + O2 -> taurine + NADP+ + H2O (S-oxygenation); Homo sapiens, Mus musculus [Veeravalli 2020]
- imipramine + NADPH + O2 -> ?; Homo sapiens [Krueger 2005]
- indole + NADPH + H+ + O2 -> indole N-oxide + NADP+ + H2O; Persicaria tinctoria, Methylophaga sp. [Inoue 2021, Loncar 2019]
- itopride + NADPH + H+ + O2 -> itopride N-oxide + NADP+ + H2O; Homo sapiens [Shimizu 2021, Taniguchi-Takizawa 2021]
- itopride + NADPH + O2 -> ?; Homo sapiens [Cashman 2005]
- L-methionine + NADPH + O2 -> L-methionine S-oxide + NADP+ + H2O; Homo sapiens, Rattus norvegicus, Oryctolagus cuniculus, Sus scrofa [Elfarra 2005, Krueger 2005]
- lipoic acid + NADPH + O2 -> ?; Homo sapiens, Sus scrofa [Krueger 2005]
- loxapine + NADPH + H+ + O2 -> loxapine N-oxide + NADP+ + H2O; Homo sapiens [Taniguchi-Takizawa 2021]
- methimazole + NADPH + O2 -> ?; Homo sapiens, Schizosaccharomyces pombe [Parte 2005, Vyas 2006, Zhou 2006, Krueger 2005, Eswaramoorthy 2006]
- methiocarb + NADPH + O2 -> methiocarb sulfoxide + NADP+ + H2O; Homo sapiens [Furnes 2005]
- methyl 4-tolyl sulfide + NADPH + O2 -> methyl 4-tolyl sulfoxide + NADP+ + H2O; Homo sapiens [Shimizu 2007a, Krueger 2005]
- methylthioalkyl glucosinolate + NADPH + H+ + O2 -> methylsulfinylalkyl glucosinolate S-oxide + NADP+ + H2O; Arabidopsis thaliana [Kong 2016]
- N,N-dimethylamphetamine + NADPH + H+ + O2 -> N,N-dimethylamphetamine N-oxide + NADP+ + H2O (N-oxygenation mainly by isozyme FMO1, low activity with isozyme FMO3); Homo sapiens [Lee 2009]
- N,N-dimethylaniline + NADH + H+ + O2 -> N,N-dimethylaniline N-oxide + NAD+ + H2O; Homo sapiens [Huijbers 2014]
- N,N-dimethylaniline + NADPH + H+ + O2 -> N,N-dimethylaniline N-oxide + NADP+ + H2O; Methylophaga aminisulfidivorans, Methylophaga aminisulfidivorans SK1, Homo sapiens, Mus musculus [Alfieri 2008, Huijbers 2014, Bortolussi 2021, Cheropkina 2021, Veeravalli 2020, Shimizu 2021, Taniguchi-Takizawa 2021, Kim 2020, Matsumoto 2021]
- N,N-dimethylaniline + NADPH + O2 -> N,N-dimethylaniline N-oxide + NADP+ + H2O; Homo sapiens, Mus musculus, Sus scrofa, Oryctolagus cuniculus [Cashman 2005, Krueger 2005]
- phenethylamine + NADPH + O2 -> phenethylamine N-oxide + NADP+ + H2O (isozyme FMO3); Homo sapiens [Krueger 2005]
- ranitidine + NADPH + O2 -> ?; Homo sapiens [Cashman 2005, Krueger 2005]
- S-farnesylcysteine + NADPH + O2 -> S-farnesylcysteine S-oxide + NADP+ + H2O; Sus scrofa [Krueger 2005]
- S-farnesylcysteine methyl ester + NADPH + O2 -> ?; Sus scrofa [Krueger 2005]
- selegiline + NADPH + O2 -> selegiline N-oxide + NADP+; Rattus norvegicus [Tsutsumi 2004]
- sulfamethoxazole + NADPH + O2 -> ? (bioactivation by isozyme FMO3, not FMO1, results in covalent adduct formation); Homo sapiens [Vyas 2006]
- sulindac sulfide + NADPH + O2 -> (S,R)-sulindac + NADP+ + H2O; Homo sapiens [Shimizu 2007a]
- tamoxifen + NADPH + H+ + O2 -> tamoxifen N-oxide + NADP+ + H2O; Homo sapiens [Taniguchi-Takizawa 2021]
- tamoxifen + NADPH + H+ + O2 -> tamoxifen N-oxide + NADP+ + H2O (tamoxifen is used in breast cancer medication); Homo sapiens [Catucci 2018]
- tamoxifen + NADPH + O2 -> tamoxifen N-oxide + NADP+ + H2O (tamoxifen N-oxygenation represents a detoxication pathway); Rattus norvegicus, Sus scrofa [Krueger 2006b]
- tamoxifen + NADPH + O2 -> tamoxifen N-oxide + NADP+ + H2O (tamoxifen N-oxygenation represents a detoxication pathway, high activity by isozyme FMO1); Mus musculus [Krueger 2006b]
- tamoxifen + NADPH + O2 -> tamoxifen N-oxide + NADP+ + H2O (tamoxifen N-oxygenation represents a detoxication pathway, low level of tamoxifen N-oxide production in human liver microsomes may be explained by the kinetics of FMO1 versus FMO3); Homo sapiens [Krueger 2006b]
- tamoxifen + NADPH + O2 -> tamoxifen N-oxide + NADP+ + H2O (tamoxifen metabolism pathways involving FMOs and CYP450s, tamoxifen N-oxide is reconverted into tamoxifen by reduced hemoglobin and NADPH-P450 oxidoreductase, a metabolic cycle in vivo, overview); Homo sapiens [Parte 2005]
- thiacetazone + 2 NADPH + 2 H+ + 2 O2 -> thiacetazone carbodiimide + 2 NADP+ + 2 H2O (bioactivation by EtaA); Mycobacterium tuberculosis [Qian 2006]
- thiacetazone + 2 NADPH + 2 H+ + 2 O2 -> thiacetazone carbodiimide + 2 NADP+ + 2 H2O (bioactivation by isozymes FMO1 and FMO3, two-step process); Homo sapiens [Qian 2006]
- thiacetazone + 2 NADPH + 2 O2 -> (E)-{(2E)-[4-(acetylamino)benzylidene]hydrazinylidene}(amino)methanesulfinic acid + 2 NADP+ + H2O (bioactivation by EtaA); Mycobacterium tuberculosis [Qian 2006]
- tigecycline + NADPH + O2 -> 11a-hydroxytigecycline + NADP+ + H2O (detoxification, the organism is resistant against the antibiotic); Bacteroides fragilis [Moore 2005]
- tozasertib + NADPH + H+ + O2 -> tozasertib N-oxide + NADP+ + H2O; Homo sapiens [Taniguchi-Takizawa 2021]
- trimethylamine + NADPH + H+ + O2 -> trimethylamine N-oxide + NADP+ + H2O; Homo sapiens [Castrignano 2010, Shimizu 2021, Taniguchi-Takizawa 2021]
- trimethylamine + NADPH + H+ + O2 -> trimethylamine N-oxide + NADP+ + H2O (mutations of FMO3 are involved in trimethylaminuria, primary trimethylaminuria is multifactorial in origin in that enzyme dysfunction can result from kinetic incompetencies as well as impaired assembly of holoprotein, overview); Homo sapiens [Yeung 2007]
- trimethylamine + NADPH + O2 -> trimethylamine N-oxide + NADP+ + H2O; Homo sapiens, Mus musculus, Sus scrofa [Cashman 2005, Zhou 2006, Krueger 2005]
- trimethylamine + NADPH + O2 -> trimethylamine N-oxide + NADP+ + H2O (preferred substrate of isozyme FMO3); Homo sapiens [Krueger 2006b]
- tyramine + NADPH + O2 -> tyramine N-oxide + NADP+ + H2O; Homo sapiens [Krueger 2005]
- voriconazole + NADPH + H+ + O2 -> ? (liver microsomes, a potent second-generation triazole antifungal agent with broad-spectrum activity against clinically important fungi); Homo sapiens [Yanni 2008]
- xanomeline + NADPH + H+ + O2 -> xanomeline N-oxide + NADP+ + H2O; Homo sapiens [Taniguchi-Takizawa 2021]

References:
[Poulsen 1979a] Poulsen, L.L.; Ziegler, D.M. The liver microsomal FAD-containing monooxygenase. Spectral characterization and kinetic studies (1979), J. Biol. Chem., 254, 6449-6455.
[Prough 1981] Prough, R.A.; Freeman, P.C.; Hines, R.N. The oxidation of hydrazine derivatives catalyzed by the purified liver microsomal FAD-containing monooxygenase (1981), J. Biol. Chem., 256, 4178-4184.
[Poulsen 1979b] Poulsen, L.L.; Hyslop, R.M.; Ziegler, D.M. S-Oxygenation of N-substituted thioureas catalyzed by the pig liver microsomal FAD-containing monooxygenase (1979), Arch. Biochem. Biophys., 198, 78-88.
[Sumizu 1962] Sumizu, K. Oxidation of hypotaurine in rat liver (1962), Biochim. Biophys. Acta, 63, 210 - 212.
[Chiba 1988] Chiba, K.; Kubota, E.; Miyakawa, T.; Kato, Y.; Ishizaki, T. Characterization of hepatic microsomal metabolism as an in vivo detoxication pathway of 1-methyl-4-phenyl-1,2,3,6-tetrahydropyridine in mice (1988), J. Pharmacol. Exp. Ther., 246, 1108-1115.
[Chiba 1995] Chiba, K.; Kobayashi, K.; Itoh, K.; Itoh, S.; Chiba, T.; Ishizaki, T.; Kamataki, T. N-oxygenation of 1-methyl-4-phenyl-1,2,3,6-tetrahydropyridine by the rat liver flavin-containing monooxygenase expressed in yeast cells (1995), Eur. J. Pharmacol., 293, 97-100.
[Tsutsumi 2004] Tsutsumi, H.; Katagi, M.; Nishikawa, M.; Tsuchihashi, H.; Kasuya, F.; Igarashi, K. In vitro confirmation of selegiline N-oxidation by flavin-containing monooxygenase in rat microsome using LC-ESI MS (2004), Biol. Pharm. Bull., 27, 1572-1575.
[Krueger 2006a] Krueger, S.K.; Siddens, L.K.; Henderson, M.C.; VanDyke, J.E.; Karplus, P.A.; Pereira, C.B.; Williams, D.E. C-terminal truncation of rabbit flavin-containing monooxygenase isoform 2 enhances solubility (2006), Arch. Biochem. Biophys., 450, 149-156.
[Cashman 2005] Cashman, J.R. Some distinctions between flavin-containing and cytochrome P450 monooxygenases (2005), Biochem. Biophys. Res. Commun., 338, 599-604.
[Moore 2005] Moore, I.F.; Hughes, D.W.; Wright, G.D. Tigecycline is modified by the flavin-dependent monooxygenase TetX (2005), Biochemistry, 44, 11829-11835.
[Elfarra 2005] Elfarra, A.A.; Krause, R.J. Potential roles of flavin-containing monooxygenases in sulfoxidation reactions of L-methionine, N-acetyl-L-methionine and peptides containing L-methionine (2005), Biochim. Biophys. Acta, 1703, 183-189.
[Rasooly 2007] Rasooly, R.; Kelley, D.S.; Greg, J.; Mackey, B.E. Dietary trans 10, cis 12-conjugated linoleic acid reduces the expression of fatty acid oxidation and drug detoxification enzymes in mouse liver (2007), Br. J. Nutr., 97, 58-66.
[Demirdoegen 2005] Demirdoegen, B.C.; Adali, O. Characterization and modulation by drugs of sheep liver microsomal flavin monooxygenase activity (2005), Cell Biochem. Funct., 23, 245-251.
[Qian 2006] Qian, L.; Ortiz de Montellano, P.R. Oxidative activation of thiacetazone by the Mycobacterium tuberculosis flavin monooxygenase EtaA and human FMO1 and FMO3 (2006), Chem. Res. Toxicol., 19, 443-449.
[Parte 2005] Parte, P.; Kupfer, D. Oxidation of tamoxifen by human flavin-containing monooxygenase (FMO) 1 and FMO3 to tamoxifen-N-oxide and its novel reduction back to tamoxifen by human cytochromes P450 and hemoglobin (2005), Drug Metab. Dispos., 33, 1446-1452.
[Furnes 2005] Furnes, B.; Schlenk, D. Extrahepatic metabolism of carbamate and organophosphate thioether compounds by the flavin-containing monooxygenase and cytochrome P450 systems (2005), Drug Metab. Dispos., 33, 214-218.
[Shimizu 2007a] Shimizu, M.; Yano, H.; Nagashima, S.; Murayama, N.; Zhang, J.; Cashman, J.R.; Yamazaki, H. Effect of genetic variants of the human flavin-containing monooxygenase 3 on N- and S-oxygenation activities (2007), Drug Metab. Dispos., 35, 328-330.
[Krueger 2006b] Krueger, S.K.; Vandyke, J.E.; Williams, D.E.; Hines, R.N. The role of flavin-containing monooxygenase (FMO) in the metabolism of tamoxifen and other tertiary amines (2006), Drug Metab. Rev., 38, 139-147.
[Borbas 2006b] Borbas, T.; Benko, B.; Dalmadi, B.; Szabo, I.; Tihanyi, K. Insulin in flavin-containing monooxygenase regulation. Flavin-containing monooxygenase and cytochrome P450 activities in experimental diabetes (2006), Eur. J. Pharm. Sci., 28, 51-58.
[Vyas 2006] Vyas, P.M.; Roychowdhury, S.; Koukouritaki, S.B.; Hines, R.N.; Krueger, S.K.; Williams, D.E.; Nauseef, W.M.; Svensson, C.K. Enzyme-mediated protein haptenation of dapsone and sulfamethoxazole in human keratinocytes: II. Expression and role of flavin-containing monooxygenases and peroxidases (2006), J. Pharmacol. Exp. Ther., 319, 497-505.
[Koukouritaki 2007] Koukouritaki, S.B.; Poch, M.T.; Henderson, M.C.; Siddens, L.K.; Krueger, S.K.; VanDyke, J.E.; Williams, D.E.; Pajewski, N.M.; Wang, T.; Hines, R.N. Identification and functional analysis of common human flavin-containing monooxygenase 3 genetic variants (2007), J. Pharmacol. Exp. Ther., 320, 266-273.
[Zhou 2006] Zhou, J.; Shephard, E.A. Mutation, polymorphism and perspectives for the future of human flavin-containing monooxygenase 3 (2006), Mutat. Res., 612, 165-171.
[Krueger 2005] Krueger, S.K.; Williams, D.E. Mammalian flavin-containing monooxygenases: structure/function, genetic polymorphisms and role in drug metabolism (2005), Pharmacol. Ther., 106, 357-387.
[Bartsch 2006] Bartsch, M.; Gobbato, E.; Bednarek, P.; Debey, S.; Schultze, J.L.; Bautor, J.; Parker, J.E. Salicylic acid-independent enhanced disease susceptibility1 signaling in Arabidopsis immunity and cell death is regulated by the monooxygenase FMO1 and the Nudix hydrolase NUDT7 (2006), Plant Cell, 18, 1038-1051.
[Koch 2006] Koch, M.; Vorwerk, S.; Masur, C.; Sharifi-Sirchi, G.; Olivieri, N.; Schlaich, N.L. A role for a flavin-containing mono-oxygenase in resistance against microbial pathogens in Arabidopsis (2006), Plant J., 47, 629-639.
[Mishina 2006] Mishina, T.E.; Zeier, J. The Arabidopsis flavin-dependent monooxygenase FMO1 is an essential component of biologically induced systemic acquired resistance (2006), Plant Physiol., 141, 1666-1675.
[Eswaramoorthy 2006] Eswaramoorthy, S.; Bonanno, J.B.; Burley, S.K.; Swaminathan, S. Mechanism of action of a flavin-containing monooxygenase (2006), Proc. Natl. Acad. Sci. USA, 103, 9832-9837.
[Yeung 2007] Yeung, C.K.; Adman, E.T.; Rettie, A.E. Functional characterization of genetic variants of human FMO3 associated with trimethylaminuria (2007), Arch. Biochem. Biophys., 464, 251-259.
[Klick 2008] Klick, D.E.; Shadley, J.D.; Hines, R.N. Differential regulation of human hepatic flavin containing monooxygenase 3 (FMO3) by CCAAT/enhancer-binding protein beta (C/EBPbeta) liver inhibitory and liver activating proteins (2008), Biochem. Pharmacol., 76, 268-278.
[Phillips 2007a] Phillips, I.R.; Francois, A.A.; Shephard, E.A. The flavin-containing monooxygenases (FMOs): genetic variation and its consequences for the metabolism of therapeutic drugs (2007), Curr. Pharmacogenomics, 5, 292-313.
[Kousba 2007] Kousba, A.; Soll, R.; Yee, S.; Martin, M. Cyclic conversion of the novel Src kinase inhibitor [7-(2,6-dichloro-phenyl)-5-methyl-benzo[1,2,4]triazin-3-yl]-[4-(2-pyrrolidin-1-yl-ethoxy)-phenyl]-amine (TG100435) and Its N-oxide metabolite by flavin-containing monoxygenases and cytochrome P450 reduct (2007), Drug Metab. Dispos., 35, 2242-2251.
[Yanni 2008] Yanni, S.B.; Annaert, P.P.; Augustijns, P.; Bridges, A.; Gao, Y.; Benjamin, D.K.; Thakker, D.R. Role of flavin-containing monooxygenase in oxidative metabolism of voriconazole by human liver microsomes (2008), Drug Metab. Dispos., 36, 1119-1125.
[Alfieri 2008] Alfieri, A.; Malito, E.; Orru, R.; Fraaije, M.W.; Mattevi, A. Revealing the moonlighting role of NADP in the structure of a flavin-containing monooxygenase (2008), Proc. Natl. Acad. Sci. USA, 105, 6572-6577.
[Phillips 2008] Phillips, I.R.; Shephard, E.A. Flavin-containing monooxygenases: mutations, disease and drug response (2008), Trends Pharmacol. Sci., 29, 294-301.
[Mitchell 2008] Mitchell, S. Flavin mono-oxygenase (FMO) - The other oxidase (2008), Curr. Drug Metab., 9, 280-284.
[Rodriguez-Fuentes 2008] Rodriguez-Fuentes, G.; Aparicio-Fabre, R.; Li, Q.; Schlenk, D. Osmotic regulation of a novel flavin-containing monooxygenase in primary cultured cells from rainbow trout (Oncorhynchus mykiss) (2008), Drug Metab. Dispos., 36, 1212-1217.
[Novick 2008] Novick, R.M.; Elfarra, A.A. Purification and characterization of flavin-containing monooxygenase isoform 3 from rat kidney microsomes (2008), Drug Metab. Dispos., 36, 2468-2474.
[Zhang 2009] Zhang, J.; Chaluvadi, M.R.; Reddy, R.; Motika, M.S.; Richardson, T.A.; Cashman, J.R.; Morgan, E.T. Hepatic flavin-containing monooxygenase gene regulation in different mouse inflammation models (2009), Drug Metab. Dispos., 37, 462-468.
[Novick 2009] Novick, R.M.; Mitzey, A.M.; Brownfield, M.S.; Elfarra, A.A. Differential localization of flavin-containing monooxygenase (FMO) isoforms 1, 3, and 4 in rat liver and kidney and evidence for expression of FMO4 in mouse, rat, and human liver and kidney microsomes (2009), J. Pharmacol. Exp. Ther., 329, 1148-1155.
[Henderson 2008] Henderson, M.C.; Siddens, L.K.; Morre, J.T.; Krueger, S.K.; Williams, D.E. Metabolism of the anti-tuberculosis drug ethionamide by mouse and human FMO1, FMO2 and FMO3 and mouse and human lung microsomes (2008), Toxicol. Appl. Pharmacol., 233, 420-427.
[Lee 2009] Lee, S.K.; Kang, M.J.; Jin, C.; In, M.K.; Kim, D.H.; Yoo, H.H. Flavin-containing monooxygenase 1-catalysed N,N-dimethylamphetamine N-oxidation (2009), Xenobiotica, 39, 680-686.
[Castrignano 2010] Castrignano, S.; Sadeghi, S.J.; Gilardi, G. Electro-catalysis by immobilised human flavin-containing monooxygenase isoform 3 (hFMO3) (2010), Anal. Bioanal. Chem., 398, 1403-1409.
[Novick 2010] Novick, R.; Vezina, C.; Elfarra, A. Isoform distinct time-, dose-, and castration-dependent alterations in flavin-containing monooxygenase expression in mouse liver after 2,3,7,8-tetrachlorodibenzo-p-dioxin treatment (2010), Biochem. Pharmacol., 79, 1345-1351.
[Capolongo 2010] Capolongo, F.; Santi, A.; Anfossi, P.; Montesissa, C. Benzydamine as a useful substrate of hepatic flavin-containing monooxygenase activity in veterinary species (2010), J. Vet. Pharmacol. Ther., 33, 341-346.
[Celius 2010] Celius, T.; Pansoy, A.; Matthews, J.; Okey, A.B.; Henderson, M.C.; Krueger, S.K.; Williams, D.E. Flavin-containing monooxygenase-3: induction by 3-methylcholanthrene and complex regulation by xenobiotic chemicals in hepatoma cells and mouse liver (2010), Toxicol. Appl. Pharmacol., 247, 60-69.
[Motika 2012] Motika, M.S.; Zhang, J.; Ralph, E.C.; Dwyer, M.A.; Cashman, J.R. pH dependence on functional activity of human and mouse flavin-containing monooxygenase 5 (2012), Biochem. Pharmacol., 83, 962-968.
[Cho 2011] Cho, H.J.; Cho, H.Y.; Kim, K.J.; Kim, M.H.; Kim, S.W.; Kang, B.S. Structural and functional analysis of bacterial flavin-containing monooxygenase reveals its ping-pong-type reaction mechanism (2011), J. Struct. Biol., 175, 39-48.
[Huijbers 2014] Huijbers, M.; Montersino, S.; Westphal, A.; Tischler, D.; Van Berkel, W. Flavin dependent monooxygenases (2014), Arch. Biochem. Biophys., 544, 2-17 .
[Kong 2016] Kong, W.; Li, J.; Yu, Q.; Cang, W.; Xu, R.; Wang, Y.; Ji, W. Two novel flavin-containing monooxygenases involved in biosynthesis of aliphatic glucosinolates (2016), Front. Plant Sci., 7, 1292 .
[Bortolussi 2021] Bortolussi, S.; Catucci, G.; Gilardi, G.; Sadeghi, S.J. N- and S-oxygenation activity of truncated human flavin-containing monooxygenase 3 and its common polymorphic variants (2021), Arch. Biochem. Biophys., 697, 108663 .
[Catucci 2018] Catucci, G.; Bortolussi, S.; Rampolla, G.; Cusumano, D.; Gilardi, G.; Sadeghi, S.J. Flavin-containing monooxygenase 3 polymorphic variants significantly affect clearance of tamoxifen and clomiphene (2018), Basic Clin. Pharmacol. Toxicol., 123, 687-691 .
[Inoue 2021] Inoue, S.; Morita, R.; Minami, Y. An indigo-producing plant, Polygonum tinctorium, possesses a flavin-containing monooxygenase capable of oxidizing indole (2021), Biochem. Biophys. Res. Commun., 534, 199-205 .
[Cheropkina 2021] Cheropkina, H.; Catucci, G.; Marucco, A.; Fenoglio, I.; Gilardi, G.; Sadeghi, S. Human flavin-containing monooxygenase 1 and its long-sought hydroperoxyflavin intermediate (2021), Biochem. Pharmacol., 193, 114763 .
[Chen 2019] Chen, M.; Guan, B.; Xu, H.; Yu, F.; Zhang, T.; Wu, B. The molecular mechanism regulating diurnal rhythm of flavin-containing monooxygenase 5 in mouse liver (2019), Drug Metab. Dispos., 47, 1333-1342 .
[Veeravalli 2020] Veeravalli, S.; Phillips, I.R.; Freire, R.T.; Varshavi, D.; Everett, J.R.; Shephard, E.A. Flavin-containing monooxygenase 1 catalyzes the production of taurine from hypotaurine (2020), Drug Metab. Dispos., 48, 378-385 .
[Hu 2018] Hu, S.X. Hepatic flavin-containing monooxygenase and aldehyde oxidase activities in male domestic pigs at different ages (2018), Drug Metab. Lett., 12, 125-131 .
[Shimizu 2021] Shimizu, M.; Uehara, S.; Suemizu, H.; Yamazaki, H. In vivo drug interactions of itopride and trimethylamine mediated by flavin-containing monooxygenase 3 in humanized-liver mice (2021), Drug Metab. Pharmacokinet., 37, 100369 .
[Taniguchi-Takizawa 2021] Taniguchi-Takizawa, T.; Kato, N.; Shimizu, M.; Kume, T.; Yamazaki, H. Different substrate elimination rates of model drugs pH-dependently mediated by flavin-containing monooxygenases and cytochromes P450 in human liver microsomes (2021), Drug Metab. Pharmacokinet., 40, 100412 .
[Catucci 2019] Catucci, G.; Gao, C.; Rampolla, G.; Gilardi, G.; Sadeghi, S.J. Uncoupled human flavin-containing monooxygenase 3 releases superoxide radical in addition to hydrogen peroxide (2019), Free Radic. Biol. Med., 145, 250-255 .
[Loncar 2019] Loncar, N.; van Beek, H.L.; Fraaije, M.W. Structure-based redesign of a self-sufficient flavin-containing monooxygenase towards indigo production (2019), Int. J. Mol. Sci., 20, 6148 .
[Kim 2020] Kim, J.; Lee, H.; Roh, Y.J.; Kim, H.U.; Shin, D.; Kim, S.; Son, J.; Lee, A.; Kim, M.; Park, J.; Hwang, S.Y.; Kim, K.; Lee, Y.K.; Jung, H.S.; Hwang, K.Y.; Lee, B.C. Structural and kinetic insights into flavin-containing monooxygenase and calponin-homology domains in human MICAL3 (2020), IUCrJ, 7, 90-99 .
[Matsumoto 2021] Matsumoto, K.; Hasegawa, T.; Ohara, K.; Kamei, T.; Koyanagi, J.; Akimoto, M. Role of human flavin-containing monooxygenase (FMO) 5 in the metabolism of nabumetone Baeyer-Villiger oxidation in the activation of the intermediate metabolite, 3-hydroxy nabumetone, to the active metabolite, 6-methoxy-2-naphthylacetic acid in vitro (2021), Xenobiotica, 51, 155-166 .